MNXR195144: xylan alpha-1,2-glucuronosidase

Reaction: 4-O-Methyl-D-glucuronic acid + 4-nitrophenyl beta-D-xyloside = 4-Nitrophenyl-2-O-(4-O-methyl-alpha-D-glucuronosyl)-beta-D-xylopyranoside + H2O
Not balanced or not checked.
EC numbers: 3.2.1.131 (xylan alpha-1,2-glucuronosidase)

The same reaction in each source database:
- SABIO-RK 15757: H2O + 4-Nitrophenyl-2-O-(4-O-methyl-alpha-D-glucuronosyl)-beta-D-xylopyranoside = p-Nitrophenyl-beta-D-xylopyranoside + 4-O-Methyl-D-glucuronic acid
